suberate (cpd05193) in ModelSEED biochemistry

formula C8H12O4, charge -2, mass 172.0; SMILES O=C([O-])CCCCCCC(=O)[O-]; InChIKey TYFQFVWCELRYAO-UHFFFAOYSA-L

Synonyms: 1,6-Hexanedicarboxylic acid; 1,6-hexanedicarboxylic acid; 1,8-Octanedioic acid; 1,8-octanedioic acid; C8-DCA(2-); Cork acid; Octanedioic acid; Suberic acid

KEGG C08278; MetaCyc CPD0-1264; ChEBI 76282

Formed in:
- H+ [outside] + suberate [third compartment] <=> H+ [inside] + suberate [inside] (rxn12454)
- H2O + octanedioyl-CoA => CoA + H+ + suberate (rxn51206)
Consumed in:
- ATP + CoA + suberate <=> PPi + AMP + 7-carboxyheptanoyl-coa (rxn12262)
- ATP + CoA + suberate <=> PPi + AMP + octanedioyl-CoA (rxn52823)